Pathway: IMP biosynthesis via salvage pathway
Organism: Methanothermobacter marburgensis (strain ATCC BAA-927 / DSM 2133 / JCM 14651 / NBRC 100331 / OCM 82 / Marburg) (Methanobacterium thermoautotrophicum)

Class: Purine metabolism

Sub-pathway: IMP from hypoxanthine
Step 1 of 1: Hypoxanthine/guanine phosphoribosyltransferase, gene hpt (MTBMA_c17060), UniProt O33174, EC 2.4.2.8
  IMP + diphosphate = hypoxanthine + 5-phospho-alpha-D-ribose 1-diphosphate [RHEA:17973] PMID:10074097
  GMP + diphosphate = guanine + 5-phospho-alpha-D-ribose 1-diphosphate [RHEA:25424] PMID:10074097
  Location: Cytoplasm
  Evidence for the pathway: experimental (PMID:10074097)
